Curated chemical-gene interactions, Comparative Toxicogenomics Database (part 66 of 110)
Organism: Homo sapiens

- [NOG protein co-treated with entinostat co-treated with the compound co-treated with 4-(5-benzo(1,3)dioxol-5-yl-4-pyridin-2-yl-1H-imidazol-2-yl)benzamide] results in decreased expression of ZNF467 mRNA (PMID 27188386)
- [NOG protein co-treated with entinostat co-treated with the compound co-treated with 4-(5-benzo(1,3)dioxol-5-yl-4-pyridin-2-yl-1H-imidazol-2-yl)benzamide] results in decreased expression of ZNF503-AS2 mRNA (PMID 27188386)
- [NOG protein co-treated with entinostat co-treated with the compound co-treated with 4-(5-benzo(1,3)dioxol-5-yl-4-pyridin-2-yl-1H-imidazol-2-yl)benzamide] results in decreased expression of ZNF503 mRNA (PMID 27188386)
- [NOG protein co-treated with entinostat co-treated with the compound co-treated with 4-(5-benzo(1,3)dioxol-5-yl-4-pyridin-2-yl-1H-imidazol-2-yl)benzamide] results in decreased expression of ZNF519 mRNA (PMID 27188386)
- [NOG protein co-treated with entinostat co-treated with the compound co-treated with 4-(5-benzo(1,3)dioxol-5-yl-4-pyridin-2-yl-1H-imidazol-2-yl)benzamide] results in decreased expression of ZNF521 mRNA (PMID 27188386)
- [NOG protein co-treated with entinostat co-treated with the compound co-treated with 4-(5-benzo(1,3)dioxol-5-yl-4-pyridin-2-yl-1H-imidazol-2-yl)benzamide] results in decreased expression of ZNF664 mRNA (PMID 27188386)
- [NOG protein co-treated with entinostat co-treated with the compound co-treated with 4-(5-benzo(1,3)dioxol-5-yl-4-pyridin-2-yl-1H-imidazol-2-yl)benzamide] results in decreased expression of ZNF704 mRNA (PMID 27188386)
- [NOG protein co-treated with entinostat co-treated with the compound co-treated with 4-(5-benzo(1,3)dioxol-5-yl-4-pyridin-2-yl-1H-imidazol-2-yl)benzamide] results in decreased expression of ZNF763 mRNA (PMID 27188386)
- [NOG protein co-treated with entinostat co-treated with the compound co-treated with 4-(5-benzo(1,3)dioxol-5-yl-4-pyridin-2-yl-1H-imidazol-2-yl)benzamide] results in decreased expression of ZNF84 mRNA (PMID 27188386)
- [NOG protein co-treated with entinostat co-treated with the compound co-treated with 4-(5-benzo(1,3)dioxol-5-yl-4-pyridin-2-yl-1H-imidazol-2-yl)benzamide] results in decreased expression of ZNF862 mRNA (PMID 27188386)
- [NOG protein co-treated with entinostat co-treated with the compound co-treated with 4-(5-benzo(1,3)dioxol-5-yl-4-pyridin-2-yl-1H-imidazol-2-yl)benzamide] results in decreased expression of ZNF93 mRNA (PMID 27188386)
- [NOG protein co-treated with entinostat co-treated with the compound co-treated with 4-(5-benzo(1,3)dioxol-5-yl-4-pyridin-2-yl-1H-imidazol-2-yl)benzamide] results in decreased expression of ZSCAN16-AS1 mRNA (PMID 27188386)
- [NOG protein co-treated with entinostat co-treated with the compound co-treated with 4-(5-benzo(1,3)dioxol-5-yl-4-pyridin-2-yl-1H-imidazol-2-yl)benzamide] results in decreased expression of ZSWIM5 mRNA (PMID 27188386)
- [NOG protein co-treated with entinostat co-treated with the compound co-treated with 4-(5-benzo(1,3)dioxol-5-yl-4-pyridin-2-yl-1H-imidazol-2-yl)benzamide] results in increased expression of NOP16 mRNA (PMID 27188386)
- [NOG protein co-treated with entinostat co-treated with the compound co-treated with 4-(5-benzo(1,3)dioxol-5-yl-4-pyridin-2-yl-1H-imidazol-2-yl)benzamide] results in increased expression of NOS1 mRNA (PMID 27188386)
- [NOG protein co-treated with entinostat co-treated with the compound co-treated with 4-(5-benzo(1,3)dioxol-5-yl-4-pyridin-2-yl-1H-imidazol-2-yl)benzamide] results in increased expression of NPFFR2 mRNA (PMID 27188386)
- [NOG protein co-treated with entinostat co-treated with the compound co-treated with 4-(5-benzo(1,3)dioxol-5-yl-4-pyridin-2-yl-1H-imidazol-2-yl)benzamide] results in increased expression of NPTX1 mRNA (PMID 27188386)
- [NOG protein co-treated with entinostat co-treated with the compound co-treated with 4-(5-benzo(1,3)dioxol-5-yl-4-pyridin-2-yl-1H-imidazol-2-yl)benzamide] results in increased expression of NPTX2 mRNA (PMID 27188386)
- [NOG protein co-treated with entinostat co-treated with the compound co-treated with 4-(5-benzo(1,3)dioxol-5-yl-4-pyridin-2-yl-1H-imidazol-2-yl)benzamide] results in increased expression of NQO1 mRNA (PMID 27188386)
- [NOG protein co-treated with entinostat co-treated with the compound co-treated with 4-(5-benzo(1,3)dioxol-5-yl-4-pyridin-2-yl-1H-imidazol-2-yl)benzamide] results in increased expression of NQO2 mRNA (PMID 27188386)
- [NOG protein co-treated with entinostat co-treated with the compound co-treated with 4-(5-benzo(1,3)dioxol-5-yl-4-pyridin-2-yl-1H-imidazol-2-yl)benzamide] results in increased expression of NR3C1 mRNA (PMID 27188386)
- [NOG protein co-treated with entinostat co-treated with the compound co-treated with 4-(5-benzo(1,3)dioxol-5-yl-4-pyridin-2-yl-1H-imidazol-2-yl)benzamide] results in increased expression of NRK mRNA (PMID 27188386)
- [NOG protein co-treated with entinostat co-treated with the compound co-treated with 4-(5-benzo(1,3)dioxol-5-yl-4-pyridin-2-yl-1H-imidazol-2-yl)benzamide] results in increased expression of NRP1 mRNA (PMID 27188386)
- [NOG protein co-treated with entinostat co-treated with the compound co-treated with 4-(5-benzo(1,3)dioxol-5-yl-4-pyridin-2-yl-1H-imidazol-2-yl)benzamide] results in increased expression of NRP2 mRNA (PMID 27188386)
- [NOG protein co-treated with entinostat co-treated with the compound co-treated with 4-(5-benzo(1,3)dioxol-5-yl-4-pyridin-2-yl-1H-imidazol-2-yl)benzamide] results in increased expression of NTF4 mRNA (PMID 27188386)
- [NOG protein co-treated with entinostat co-treated with the compound co-treated with 4-(5-benzo(1,3)dioxol-5-yl-4-pyridin-2-yl-1H-imidazol-2-yl)benzamide] results in increased expression of NWD2 mRNA (PMID 27188386)
- [NOG protein co-treated with entinostat co-treated with the compound co-treated with 4-(5-benzo(1,3)dioxol-5-yl-4-pyridin-2-yl-1H-imidazol-2-yl)benzamide] results in increased expression of OAT mRNA (PMID 27188386)
- [NOG protein co-treated with entinostat co-treated with the compound co-treated with 4-(5-benzo(1,3)dioxol-5-yl-4-pyridin-2-yl-1H-imidazol-2-yl)benzamide] results in increased expression of ODAD3 mRNA (PMID 27188386)
- [NOG protein co-treated with entinostat co-treated with the compound co-treated with 4-(5-benzo(1,3)dioxol-5-yl-4-pyridin-2-yl-1H-imidazol-2-yl)benzamide] results in increased expression of OGDHL mRNA (PMID 27188386)
- [NOG protein co-treated with entinostat co-treated with the compound co-treated with 4-(5-benzo(1,3)dioxol-5-yl-4-pyridin-2-yl-1H-imidazol-2-yl)benzamide] results in increased expression of OLFM1 mRNA (PMID 27188386)
- [NOG protein co-treated with entinostat co-treated with the compound co-treated with 4-(5-benzo(1,3)dioxol-5-yl-4-pyridin-2-yl-1H-imidazol-2-yl)benzamide] results in increased expression of OLFM3 mRNA (PMID 27188386)
- [NOG protein co-treated with entinostat co-treated with the compound co-treated with 4-(5-benzo(1,3)dioxol-5-yl-4-pyridin-2-yl-1H-imidazol-2-yl)benzamide] results in increased expression of OLFML2A mRNA (PMID 27188386)
- [NOG protein co-treated with entinostat co-treated with the compound co-treated with 4-(5-benzo(1,3)dioxol-5-yl-4-pyridin-2-yl-1H-imidazol-2-yl)benzamide] results in increased expression of OLFML3 mRNA (PMID 27188386)
- [NOG protein co-treated with entinostat co-treated with the compound co-treated with 4-(5-benzo(1,3)dioxol-5-yl-4-pyridin-2-yl-1H-imidazol-2-yl)benzamide] results in increased expression of OLIG3 mRNA (PMID 27188386)
- [NOG protein co-treated with entinostat co-treated with the compound co-treated with 4-(5-benzo(1,3)dioxol-5-yl-4-pyridin-2-yl-1H-imidazol-2-yl)benzamide] results in increased expression of OMA1 mRNA (PMID 27188386)
- [NOG protein co-treated with entinostat co-treated with the compound co-treated with 4-(5-benzo(1,3)dioxol-5-yl-4-pyridin-2-yl-1H-imidazol-2-yl)benzamide] results in increased expression of ONECUT2 mRNA (PMID 27188386)
- [NOG protein co-treated with entinostat co-treated with the compound co-treated with 4-(5-benzo(1,3)dioxol-5-yl-4-pyridin-2-yl-1H-imidazol-2-yl)benzamide] results in increased expression of OPCML mRNA (PMID 27188386)
- [NOG protein co-treated with entinostat co-treated with the compound co-treated with 4-(5-benzo(1,3)dioxol-5-yl-4-pyridin-2-yl-1H-imidazol-2-yl)benzamide] results in increased expression of OSBPL10 mRNA (PMID 27188386)
- [NOG protein co-treated with entinostat co-treated with the compound co-treated with 4-(5-benzo(1,3)dioxol-5-yl-4-pyridin-2-yl-1H-imidazol-2-yl)benzamide] results in increased expression of P2RX5 mRNA (PMID 27188386)
- [NOG protein co-treated with entinostat co-treated with the compound co-treated with 4-(5-benzo(1,3)dioxol-5-yl-4-pyridin-2-yl-1H-imidazol-2-yl)benzamide] results in increased expression of P3H2 mRNA (PMID 27188386)
- [NOG protein co-treated with entinostat co-treated with the compound co-treated with 4-(5-benzo(1,3)dioxol-5-yl-4-pyridin-2-yl-1H-imidazol-2-yl)benzamide] results in increased expression of P4HA2 mRNA (PMID 27188386)
- [NOG protein co-treated with entinostat co-treated with the compound co-treated with 4-(5-benzo(1,3)dioxol-5-yl-4-pyridin-2-yl-1H-imidazol-2-yl)benzamide] results in increased expression of PACSIN3 mRNA (PMID 27188386)
- [NOG protein co-treated with entinostat co-treated with the compound co-treated with 4-(5-benzo(1,3)dioxol-5-yl-4-pyridin-2-yl-1H-imidazol-2-yl)benzamide] results in increased expression of PAGE4 mRNA (PMID 27188386)
- [NOG protein co-treated with entinostat co-treated with the compound co-treated with 4-(5-benzo(1,3)dioxol-5-yl-4-pyridin-2-yl-1H-imidazol-2-yl)benzamide] results in increased expression of PAH mRNA (PMID 27188386)
- [NOG protein co-treated with entinostat co-treated with the compound co-treated with 4-(5-benzo(1,3)dioxol-5-yl-4-pyridin-2-yl-1H-imidazol-2-yl)benzamide] results in increased expression of PAK6 mRNA (PMID 27188386)
- [NOG protein co-treated with entinostat co-treated with the compound co-treated with 4-(5-benzo(1,3)dioxol-5-yl-4-pyridin-2-yl-1H-imidazol-2-yl)benzamide] results in increased expression of PALM3 mRNA (PMID 27188386)
- [NOG protein co-treated with entinostat co-treated with the compound co-treated with 4-(5-benzo(1,3)dioxol-5-yl-4-pyridin-2-yl-1H-imidazol-2-yl)benzamide] results in increased expression of PAPPA mRNA (PMID 27188386)
- [NOG protein co-treated with entinostat co-treated with the compound co-treated with 4-(5-benzo(1,3)dioxol-5-yl-4-pyridin-2-yl-1H-imidazol-2-yl)benzamide] results in increased expression of PAQR5 mRNA (PMID 27188386)
- [NOG protein co-treated with entinostat co-treated with the compound co-treated with 4-(5-benzo(1,3)dioxol-5-yl-4-pyridin-2-yl-1H-imidazol-2-yl)benzamide] results in increased expression of PARP12 mRNA (PMID 27188386)
- [NOG protein co-treated with entinostat co-treated with the compound co-treated with 4-(5-benzo(1,3)dioxol-5-yl-4-pyridin-2-yl-1H-imidazol-2-yl)benzamide] results in increased expression of PAX2 mRNA (PMID 27188386)
- [NOG protein co-treated with entinostat co-treated with the compound co-treated with 4-(5-benzo(1,3)dioxol-5-yl-4-pyridin-2-yl-1H-imidazol-2-yl)benzamide] results in increased expression of PAX3 mRNA (PMID 27188386)
- [NOG protein co-treated with entinostat co-treated with the compound co-treated with 4-(5-benzo(1,3)dioxol-5-yl-4-pyridin-2-yl-1H-imidazol-2-yl)benzamide] results in increased expression of PAX5 mRNA (PMID 27188386)
- [NOG protein co-treated with entinostat co-treated with the compound co-treated with 4-(5-benzo(1,3)dioxol-5-yl-4-pyridin-2-yl-1H-imidazol-2-yl)benzamide] results in increased expression of PCBD2 mRNA (PMID 27188386)
- [NOG protein co-treated with entinostat co-treated with the compound co-treated with 4-(5-benzo(1,3)dioxol-5-yl-4-pyridin-2-yl-1H-imidazol-2-yl)benzamide] results in increased expression of PCDH10 mRNA (PMID 27188386)
- [NOG protein co-treated with entinostat co-treated with the compound co-treated with 4-(5-benzo(1,3)dioxol-5-yl-4-pyridin-2-yl-1H-imidazol-2-yl)benzamide] results in increased expression of PCDH20 mRNA (PMID 27188386)
- [NOG protein co-treated with entinostat co-treated with the compound co-treated with 4-(5-benzo(1,3)dioxol-5-yl-4-pyridin-2-yl-1H-imidazol-2-yl)benzamide] results in increased expression of PCDH8 mRNA (PMID 27188386)
- [NOG protein co-treated with entinostat co-treated with the compound co-treated with 4-(5-benzo(1,3)dioxol-5-yl-4-pyridin-2-yl-1H-imidazol-2-yl)benzamide] results in increased expression of PCOLCE mRNA (PMID 27188386)
- [NOG protein co-treated with entinostat co-treated with the compound co-treated with 4-(5-benzo(1,3)dioxol-5-yl-4-pyridin-2-yl-1H-imidazol-2-yl)benzamide] results in increased expression of PDE3A mRNA (PMID 27188386)
- [NOG protein co-treated with entinostat co-treated with the compound co-treated with 4-(5-benzo(1,3)dioxol-5-yl-4-pyridin-2-yl-1H-imidazol-2-yl)benzamide] results in increased expression of PDE4A mRNA (PMID 27188386)
- [NOG protein co-treated with entinostat co-treated with the compound co-treated with 4-(5-benzo(1,3)dioxol-5-yl-4-pyridin-2-yl-1H-imidazol-2-yl)benzamide] results in increased expression of PDE8A mRNA (PMID 27188386)
- [NOG protein co-treated with entinostat co-treated with the compound co-treated with 4-(5-benzo(1,3)dioxol-5-yl-4-pyridin-2-yl-1H-imidazol-2-yl)benzamide] results in increased expression of PDGFA mRNA (PMID 27188386)
- [NOG protein co-treated with entinostat co-treated with the compound co-treated with 4-(5-benzo(1,3)dioxol-5-yl-4-pyridin-2-yl-1H-imidazol-2-yl)benzamide] results in increased expression of PDIA5 mRNA (PMID 27188386)
- [NOG protein co-treated with entinostat co-treated with the compound co-treated with 4-(5-benzo(1,3)dioxol-5-yl-4-pyridin-2-yl-1H-imidazol-2-yl)benzamide] results in increased expression of PDLIM1 mRNA (PMID 27188386)
- [NOG protein co-treated with entinostat co-treated with the compound co-treated with 4-(5-benzo(1,3)dioxol-5-yl-4-pyridin-2-yl-1H-imidazol-2-yl)benzamide] results in increased expression of PDLIM3 mRNA (PMID 27188386)
- [NOG protein co-treated with entinostat co-treated with the compound co-treated with 4-(5-benzo(1,3)dioxol-5-yl-4-pyridin-2-yl-1H-imidazol-2-yl)benzamide] results in increased expression of PDPN mRNA (PMID 27188386)
- [NOG protein co-treated with entinostat co-treated with the compound co-treated with 4-(5-benzo(1,3)dioxol-5-yl-4-pyridin-2-yl-1H-imidazol-2-yl)benzamide] results in increased expression of PDYN mRNA (PMID 27188386)
- [NOG protein co-treated with entinostat co-treated with the compound co-treated with 4-(5-benzo(1,3)dioxol-5-yl-4-pyridin-2-yl-1H-imidazol-2-yl)benzamide] results in increased expression of PELO mRNA (PMID 27188386)
- [NOG protein co-treated with entinostat co-treated with the compound co-treated with 4-(5-benzo(1,3)dioxol-5-yl-4-pyridin-2-yl-1H-imidazol-2-yl)benzamide] results in increased expression of PER1 mRNA (PMID 27188386)
- [NOG protein co-treated with entinostat co-treated with the compound co-treated with 4-(5-benzo(1,3)dioxol-5-yl-4-pyridin-2-yl-1H-imidazol-2-yl)benzamide] results in increased expression of PFKP mRNA (PMID 27188386)
- [NOG protein co-treated with entinostat co-treated with the compound co-treated with 4-(5-benzo(1,3)dioxol-5-yl-4-pyridin-2-yl-1H-imidazol-2-yl)benzamide] results in increased expression of PGCKA1 mRNA (PMID 27188386)
- [NOG protein co-treated with entinostat co-treated with the compound co-treated with 4-(5-benzo(1,3)dioxol-5-yl-4-pyridin-2-yl-1H-imidazol-2-yl)benzamide] results in increased expression of PGF mRNA (PMID 27188386)
- [NOG protein co-treated with entinostat co-treated with the compound co-treated with 4-(5-benzo(1,3)dioxol-5-yl-4-pyridin-2-yl-1H-imidazol-2-yl)benzamide] results in increased expression of PGM1 mRNA (PMID 27188386)
- [NOG protein co-treated with entinostat co-treated with the compound co-treated with 4-(5-benzo(1,3)dioxol-5-yl-4-pyridin-2-yl-1H-imidazol-2-yl)benzamide] results in increased expression of PHC1 mRNA (PMID 27188386)
- [NOG protein co-treated with entinostat co-treated with the compound co-treated with 4-(5-benzo(1,3)dioxol-5-yl-4-pyridin-2-yl-1H-imidazol-2-yl)benzamide] results in increased expression of PHLDA1 mRNA (PMID 27188386)
- [NOG protein co-treated with entinostat co-treated with the compound co-treated with 4-(5-benzo(1,3)dioxol-5-yl-4-pyridin-2-yl-1H-imidazol-2-yl)benzamide] results in increased expression of PHLDA2 mRNA (PMID 27188386)
- [NOG protein co-treated with entinostat co-treated with the compound co-treated with 4-(5-benzo(1,3)dioxol-5-yl-4-pyridin-2-yl-1H-imidazol-2-yl)benzamide] results in increased expression of PID1 mRNA (PMID 27188386)
- [NOG protein co-treated with entinostat co-treated with the compound co-treated with 4-(5-benzo(1,3)dioxol-5-yl-4-pyridin-2-yl-1H-imidazol-2-yl)benzamide] results in increased expression of PIK3CB mRNA (PMID 27188386)
- [NOG protein co-treated with entinostat co-treated with the compound co-treated with 4-(5-benzo(1,3)dioxol-5-yl-4-pyridin-2-yl-1H-imidazol-2-yl)benzamide] results in increased expression of PIM1 mRNA (PMID 27188386)
- [NOG protein co-treated with entinostat co-treated with the compound co-treated with 4-(5-benzo(1,3)dioxol-5-yl-4-pyridin-2-yl-1H-imidazol-2-yl)benzamide] results in increased expression of PIM2 mRNA (PMID 27188386)
- [NOG protein co-treated with entinostat co-treated with the compound co-treated with 4-(5-benzo(1,3)dioxol-5-yl-4-pyridin-2-yl-1H-imidazol-2-yl)benzamide] results in increased expression of PIPOX mRNA (PMID 27188386)
- [NOG protein co-treated with entinostat co-treated with the compound co-treated with 4-(5-benzo(1,3)dioxol-5-yl-4-pyridin-2-yl-1H-imidazol-2-yl)benzamide] results in increased expression of PKDCC mRNA (PMID 27188386)
- [NOG protein co-treated with entinostat co-treated with the compound co-treated with 4-(5-benzo(1,3)dioxol-5-yl-4-pyridin-2-yl-1H-imidazol-2-yl)benzamide] results in increased expression of PLA2G12A mRNA (PMID 27188386)
- [NOG protein co-treated with entinostat co-treated with the compound co-treated with 4-(5-benzo(1,3)dioxol-5-yl-4-pyridin-2-yl-1H-imidazol-2-yl)benzamide] results in increased expression of PLA2G2A mRNA (PMID 27188386)
- [NOG protein co-treated with entinostat co-treated with the compound co-treated with 4-(5-benzo(1,3)dioxol-5-yl-4-pyridin-2-yl-1H-imidazol-2-yl)benzamide] results in increased expression of PLA2G3 mRNA (PMID 27188386)
- [NOG protein co-treated with entinostat co-treated with the compound co-treated with 4-(5-benzo(1,3)dioxol-5-yl-4-pyridin-2-yl-1H-imidazol-2-yl)benzamide] results in increased expression of PLA2G4A mRNA (PMID 27188386)
- [NOG protein co-treated with entinostat co-treated with the compound co-treated with 4-(5-benzo(1,3)dioxol-5-yl-4-pyridin-2-yl-1H-imidazol-2-yl)benzamide] results in increased expression of PLA2G7 mRNA (PMID 27188386)
- [NOG protein co-treated with entinostat co-treated with the compound co-treated with 4-(5-benzo(1,3)dioxol-5-yl-4-pyridin-2-yl-1H-imidazol-2-yl)benzamide] results in increased expression of PLAAT3 mRNA (PMID 27188386)
- [NOG protein co-treated with entinostat co-treated with the compound co-treated with 4-(5-benzo(1,3)dioxol-5-yl-4-pyridin-2-yl-1H-imidazol-2-yl)benzamide] results in increased expression of PLAAT5 mRNA (PMID 27188386)
- [NOG protein co-treated with entinostat co-treated with the compound co-treated with 4-(5-benzo(1,3)dioxol-5-yl-4-pyridin-2-yl-1H-imidazol-2-yl)benzamide] results in increased expression of PLAC1 mRNA (PMID 27188386)
- [NOG protein co-treated with entinostat co-treated with the compound co-treated with 4-(5-benzo(1,3)dioxol-5-yl-4-pyridin-2-yl-1H-imidazol-2-yl)benzamide] results in increased expression of PLBD1 mRNA (PMID 27188386)
- [NOG protein co-treated with entinostat co-treated with the compound co-treated with 4-(5-benzo(1,3)dioxol-5-yl-4-pyridin-2-yl-1H-imidazol-2-yl)benzamide] results in increased expression of PLEKHA2 mRNA (PMID 27188386)
- [NOG protein co-treated with entinostat co-treated with the compound co-treated with 4-(5-benzo(1,3)dioxol-5-yl-4-pyridin-2-yl-1H-imidazol-2-yl)benzamide] results in increased expression of PLOD2 mRNA (PMID 27188386)
- [NOG protein co-treated with entinostat co-treated with the compound co-treated with 4-(5-benzo(1,3)dioxol-5-yl-4-pyridin-2-yl-1H-imidazol-2-yl)benzamide] results in increased expression of PLP2 mRNA (PMID 27188386)
- [NOG protein co-treated with entinostat co-treated with the compound co-treated with 4-(5-benzo(1,3)dioxol-5-yl-4-pyridin-2-yl-1H-imidazol-2-yl)benzamide] results in increased expression of PLPP2 mRNA (PMID 27188386)
- [NOG protein co-treated with entinostat co-treated with the compound co-treated with 4-(5-benzo(1,3)dioxol-5-yl-4-pyridin-2-yl-1H-imidazol-2-yl)benzamide] results in increased expression of PLPPR5 mRNA (PMID 27188386)
- [NOG protein co-treated with entinostat co-treated with the compound co-treated with 4-(5-benzo(1,3)dioxol-5-yl-4-pyridin-2-yl-1H-imidazol-2-yl)benzamide] results in increased expression of PLS1 mRNA (PMID 27188386)
- [NOG protein co-treated with entinostat co-treated with the compound co-treated with 4-(5-benzo(1,3)dioxol-5-yl-4-pyridin-2-yl-1H-imidazol-2-yl)benzamide] results in increased expression of PLS3 mRNA (PMID 27188386)
- [NOG protein co-treated with entinostat co-treated with the compound co-treated with 4-(5-benzo(1,3)dioxol-5-yl-4-pyridin-2-yl-1H-imidazol-2-yl)benzamide] results in increased expression of PLSCR1 mRNA (PMID 27188386)
- [NOG protein co-treated with entinostat co-treated with the compound co-treated with 4-(5-benzo(1,3)dioxol-5-yl-4-pyridin-2-yl-1H-imidazol-2-yl)benzamide] results in increased expression of PLTP mRNA (PMID 27188386)
- [NOG protein co-treated with entinostat co-treated with the compound co-treated with 4-(5-benzo(1,3)dioxol-5-yl-4-pyridin-2-yl-1H-imidazol-2-yl)benzamide] results in increased expression of PLXDC1 mRNA (PMID 27188386)
- [NOG protein co-treated with entinostat co-treated with the compound co-treated with 4-(5-benzo(1,3)dioxol-5-yl-4-pyridin-2-yl-1H-imidazol-2-yl)benzamide] results in increased expression of PMAIP1 mRNA (PMID 27188386)
- [NOG protein co-treated with entinostat co-treated with the compound co-treated with 4-(5-benzo(1,3)dioxol-5-yl-4-pyridin-2-yl-1H-imidazol-2-yl)benzamide] results in increased expression of PMEPA1 mRNA (PMID 27188386)
- [NOG protein co-treated with entinostat co-treated with the compound co-treated with 4-(5-benzo(1,3)dioxol-5-yl-4-pyridin-2-yl-1H-imidazol-2-yl)benzamide] results in increased expression of PMM2 mRNA (PMID 27188386)
- [NOG protein co-treated with entinostat co-treated with the compound co-treated with 4-(5-benzo(1,3)dioxol-5-yl-4-pyridin-2-yl-1H-imidazol-2-yl)benzamide] results in increased expression of PNPLA3 mRNA (PMID 27188386)
- [NOG protein co-treated with entinostat co-treated with the compound co-treated with 4-(5-benzo(1,3)dioxol-5-yl-4-pyridin-2-yl-1H-imidazol-2-yl)benzamide] results in increased expression of PODXL mRNA (PMID 27188386)
- [NOG protein co-treated with entinostat co-treated with the compound co-treated with 4-(5-benzo(1,3)dioxol-5-yl-4-pyridin-2-yl-1H-imidazol-2-yl)benzamide] results in increased expression of POLR3G mRNA (PMID 27188386)
- [NOG protein co-treated with entinostat co-treated with the compound co-treated with 4-(5-benzo(1,3)dioxol-5-yl-4-pyridin-2-yl-1H-imidazol-2-yl)benzamide] results in increased expression of POSTN mRNA (PMID 27188386)
- [NOG protein co-treated with entinostat co-treated with the compound co-treated with 4-(5-benzo(1,3)dioxol-5-yl-4-pyridin-2-yl-1H-imidazol-2-yl)benzamide] results in increased expression of POU2F3 mRNA (PMID 27188386)
- [NOG protein co-treated with entinostat co-treated with the compound co-treated with 4-(5-benzo(1,3)dioxol-5-yl-4-pyridin-2-yl-1H-imidazol-2-yl)benzamide] results in increased expression of POU5F1B mRNA (PMID 27188386)
- [NOG protein co-treated with entinostat co-treated with the compound co-treated with 4-(5-benzo(1,3)dioxol-5-yl-4-pyridin-2-yl-1H-imidazol-2-yl)benzamide] results in increased expression of POU5F1P3 mRNA (PMID 27188386)
- [NOG protein co-treated with entinostat co-treated with the compound co-treated with 4-(5-benzo(1,3)dioxol-5-yl-4-pyridin-2-yl-1H-imidazol-2-yl)benzamide] results in increased expression of POU5F1P4 mRNA (PMID 27188386)
- [NOG protein co-treated with entinostat co-treated with the compound co-treated with 4-(5-benzo(1,3)dioxol-5-yl-4-pyridin-2-yl-1H-imidazol-2-yl)benzamide] results in increased expression of PPAP2A mRNA (PMID 27188386)
- [NOG protein co-treated with entinostat co-treated with the compound co-treated with 4-(5-benzo(1,3)dioxol-5-yl-4-pyridin-2-yl-1H-imidazol-2-yl)benzamide] results in increased expression of PPARA mRNA (PMID 27188386)
- [NOG protein co-treated with entinostat co-treated with the compound co-treated with 4-(5-benzo(1,3)dioxol-5-yl-4-pyridin-2-yl-1H-imidazol-2-yl)benzamide] results in increased expression of PPARGC1B mRNA (PMID 27188386)
- [NOG protein co-treated with entinostat co-treated with the compound co-treated with 4-(5-benzo(1,3)dioxol-5-yl-4-pyridin-2-yl-1H-imidazol-2-yl)benzamide] results in increased expression of PPIC mRNA (PMID 27188386)
- [NOG protein co-treated with entinostat co-treated with the compound co-treated with 4-(5-benzo(1,3)dioxol-5-yl-4-pyridin-2-yl-1H-imidazol-2-yl)benzamide] results in increased expression of PPL mRNA (PMID 27188386)
- [NOG protein co-treated with entinostat co-treated with the compound co-treated with 4-(5-benzo(1,3)dioxol-5-yl-4-pyridin-2-yl-1H-imidazol-2-yl)benzamide] results in increased expression of PPM1H mRNA (PMID 27188386)
- [NOG protein co-treated with entinostat co-treated with the compound co-treated with 4-(5-benzo(1,3)dioxol-5-yl-4-pyridin-2-yl-1H-imidazol-2-yl)benzamide] results in increased expression of PPM1J mRNA (PMID 27188386)
- [NOG protein co-treated with entinostat co-treated with the compound co-treated with 4-(5-benzo(1,3)dioxol-5-yl-4-pyridin-2-yl-1H-imidazol-2-yl)benzamide] results in increased expression of PPM1K mRNA (PMID 27188386)
- [NOG protein co-treated with entinostat co-treated with the compound co-treated with 4-(5-benzo(1,3)dioxol-5-yl-4-pyridin-2-yl-1H-imidazol-2-yl)benzamide] results in increased expression of PPP1R14A mRNA (PMID 27188386)
- [NOG protein co-treated with entinostat co-treated with the compound co-treated with 4-(5-benzo(1,3)dioxol-5-yl-4-pyridin-2-yl-1H-imidazol-2-yl)benzamide] results in increased expression of PPP1R1A mRNA (PMID 27188386)
- [NOG protein co-treated with entinostat co-treated with the compound co-treated with 4-(5-benzo(1,3)dioxol-5-yl-4-pyridin-2-yl-1H-imidazol-2-yl)benzamide] results in increased expression of PPP1R1B mRNA (PMID 27188386)
- [NOG protein co-treated with entinostat co-treated with the compound co-treated with 4-(5-benzo(1,3)dioxol-5-yl-4-pyridin-2-yl-1H-imidazol-2-yl)benzamide] results in increased expression of PPP1R3B mRNA (PMID 27188386)
- [NOG protein co-treated with entinostat co-treated with the compound co-treated with 4-(5-benzo(1,3)dioxol-5-yl-4-pyridin-2-yl-1H-imidazol-2-yl)benzamide] results in increased expression of PPP1R3D mRNA (PMID 27188386)
- [NOG protein co-treated with entinostat co-treated with the compound co-treated with 4-(5-benzo(1,3)dioxol-5-yl-4-pyridin-2-yl-1H-imidazol-2-yl)benzamide] results in increased expression of PPP2R2C mRNA (PMID 27188386)
- [NOG protein co-treated with entinostat co-treated with the compound co-treated with 4-(5-benzo(1,3)dioxol-5-yl-4-pyridin-2-yl-1H-imidazol-2-yl)benzamide] results in increased expression of PRDM14 mRNA (PMID 27188386)
- [NOG protein co-treated with entinostat co-treated with the compound co-treated with 4-(5-benzo(1,3)dioxol-5-yl-4-pyridin-2-yl-1H-imidazol-2-yl)benzamide] results in increased expression of PRKAG2-AS1 mRNA (PMID 27188386)
- [NOG protein co-treated with entinostat co-treated with the compound co-treated with 4-(5-benzo(1,3)dioxol-5-yl-4-pyridin-2-yl-1H-imidazol-2-yl)benzamide] results in increased expression of PRKCA mRNA (PMID 27188386)
- [NOG protein co-treated with entinostat co-treated with the compound co-treated with 4-(5-benzo(1,3)dioxol-5-yl-4-pyridin-2-yl-1H-imidazol-2-yl)benzamide] results in increased expression of PRKCB mRNA (PMID 27188386)
- [NOG protein co-treated with entinostat co-treated with the compound co-treated with 4-(5-benzo(1,3)dioxol-5-yl-4-pyridin-2-yl-1H-imidazol-2-yl)benzamide] results in increased expression of PRKCH mRNA (PMID 27188386)
- [NOG protein co-treated with entinostat co-treated with the compound co-treated with 4-(5-benzo(1,3)dioxol-5-yl-4-pyridin-2-yl-1H-imidazol-2-yl)benzamide] results in increased expression of PRNP mRNA (PMID 27188386)
- [NOG protein co-treated with entinostat co-treated with the compound co-treated with 4-(5-benzo(1,3)dioxol-5-yl-4-pyridin-2-yl-1H-imidazol-2-yl)benzamide] results in increased expression of PROCR mRNA (PMID 27188386)
- [NOG protein co-treated with entinostat co-treated with the compound co-treated with 4-(5-benzo(1,3)dioxol-5-yl-4-pyridin-2-yl-1H-imidazol-2-yl)benzamide] results in increased expression of PRODH mRNA (PMID 27188386)
- [NOG protein co-treated with entinostat co-treated with the compound co-treated with 4-(5-benzo(1,3)dioxol-5-yl-4-pyridin-2-yl-1H-imidazol-2-yl)benzamide] results in increased expression of PROSER2 mRNA (PMID 27188386)
- [NOG protein co-treated with entinostat co-treated with the compound co-treated with 4-(5-benzo(1,3)dioxol-5-yl-4-pyridin-2-yl-1H-imidazol-2-yl)benzamide] results in increased expression of PRR15 mRNA (PMID 27188386)
- [NOG protein co-treated with entinostat co-treated with the compound co-treated with 4-(5-benzo(1,3)dioxol-5-yl-4-pyridin-2-yl-1H-imidazol-2-yl)benzamide] results in increased expression of PRR16 mRNA (PMID 27188386)

Compound: dorsomorphin (MeSH C516138)
